Automatic matches of the figure's words to Homo sapiens gene names (unchecked): H6PD

Caption: Pathways for 2-KGA synthesis from glucose in Gluconobacter. There exist two synthesis pathways for 2-KGA accumulation. One is catalysed by a membrane-bound dehydrogenase in the periplasm, in which glucose is directly oxidized to D-GA and further oxidised to 2-KGA and 2,5-KGA. The other is catalysed by an intracellular dehydrogenase, in which glucose transported into the cytoplasm is oxidised to D-GA, and further oxidised to 2-KGA or 5-KGA, or metabolised by the PP pathway. GDH, glucose dehydrogenase; GA2DH, gluconate-2-dehydrogenase; GA5DH, gluconate-5-dehydrogenase; 2KGADH, 2-keto-gluconate dehydrogenase; 5KGADH, 5-keto-gluconate dehydrogenase; PP, pentose phosphate.
Paper: Efficient biosynthesis of 2-keto-D-gluconic acid by fed-batch culture of metabolically engineered Gluconobacter japonicus. Weizhu Zeng, et al. Synth Syst Biotechnol. 2019 Sep;4(3):134-141. PMC6661466, F1
Pathway figure: Pathways for 2-KGA synthesis from glucose in Gluconobacter
